MNXR137721: 2-dehydro-D-gluconate reductase extracellular (NADPH) (irreversible)

Reaction: H(+) [side 1] + 2-dehydro-D-gluconate [side 2] + NADPH [side 1] = D-gluconate [side 2] + NADP(+) [side 1]
Mass and charge balanced. Transport between compartments.
Compounds:
- H(+) (MNXM1; mnx:PROTON), H, charge 1, SMILES [H+]
- 2-dehydro-D-gluconate (MNXM582; chebi:16808), C6H9O7, charge -1, SMILES O=C([O-])C(=O)[C@@H](O)[C@H](O)[C@H](O)CO
- NADPH (MNXM738702; chebi:57783), C21H26N7O17P3, charge -4, SMILES NC(=O)C1=CN([C@@H]2O[C@H](COP(=O)([O-])OP(=O)([O-])OC[C@H]3O[C@@H](N4C=NC5=C4N=CN=C5N)[C@H](OP(=O)([O-])[O-])[C@@H]3O)[C@@H](O)[C@H]2O)C=CC1
- D-gluconate (MNXM341; chebi:18391), C6H11O7, charge -1, SMILES O=C([O-])[C@H](O)[C@@H](O)[C@H](O)[C@H](O)CO
- NADP(+) (MNXM5; chebi:58349), C21H25N7O17P3, charge -3, SMILES NC(=O)C1=CC=C[N+]([C@@H]2O[C@H](COP(=O)([O-])OP(=O)([O-])OC[C@H]3O[C@@H](N4C=NC5=C4N=CN=C5N)[C@H](OP(=O)([O-])[O-])[C@@H]3O)[C@@H](O)[C@H]2O)=C1

The same reaction in each source database:
- ModelSEED rxn13790 (2-dehydro-D-gluconate reductase extracellular (NADPH) (irreversible); 2DGLCNRy2i): NADP [inside] + GLCN [outside] = NADPH [inside] + H+ [inside] + 2-Dehydro-D-gluconate [outside]
